wup (ZFIN:ZDB-GENE-070117-2467)
Organism: Danio rerio
Type: Gene Ontology causal activity model

Annotated activities:
- ZDB-GENE-070117-2467 acts causally upstream of or within otolith formation [PMID 9007244]